Organism: Cereibacter sphaeroides (strain ATCC 17029 / ATH 2.4.9) (Rhodobacter sphaeroides)

Member: Ubiquinone/menaquinone biosynthesis C-methyltransferase UbiE, gene ubiE (Rsph17029_0007), UniProt A3PFL1, EC 2.1.1.163, 2.1.1.201
  a 2-demethylmenaquinol + S-adenosyl-L-methionine = a menaquinol + S-adenosyl-L-homocysteine + H(+) [RHEA:42640]
  a 2-methoxy-6-(all-trans-polyprenyl)benzene-1,4-diol + S-adenosyl-L-methionine = a 5-methoxy-2-methyl-3-(all-trans-polyprenyl)benzene-1,4-diol + S-adenosyl-L-homocysteine + H(+) [RHEA:28286]
  Function: Methyltransferase required for the conversion of demethylmenaquinol (DMKH2) to menaquinol (MKH2) and the conversion of 2-polyprenyl-6-methoxy-1,4-benzoquinol (DDMQH2) to 2-polyprenyl-3-methyl-6-methoxy-1,4-benzoquinol (DMQH2).
  Evidence for the pathway: by sequence model
Member: Ubiquinone biosynthesis O-methyltransferase, gene ubiG (Rsph17029_2837), UniProt A3PNM3, EC 2.1.1.222, 2.1.1.64
  a 3-demethylubiquinol + S-adenosyl-L-methionine = a ubiquinol + S-adenosyl-L-homocysteine + H(+) [RHEA:44380]
  a 3-(all-trans-polyprenyl)benzene-1,2-diol + S-adenosyl-L-methionine = a 2-methoxy-6-(all-trans-polyprenyl)phenol + S-adenosyl-L-homocysteine + H(+) [RHEA:31411]
  Evidence for the pathway: by sequence model

Pathway: ubiquinone biosynthesis (cofactor biosynthesis) in Cereibacter sphaeroides (strain ATCC 17029 / ATH 2.4.9) (Rhodobacter sphaeroides).
